Defective SLC2A10 causes arterial tortuosity syndrome (ATS)

Organism: Homo sapiens
Source: Reactome R-HSA-5619068

Four class III facilitative transporters can transport glucose; SLC2A6, 8, 10 and 12 (encoding GLUT6, 8, 10 and 12 respectively). SLC2A10 (located in the Type 2 diabetes-linked region of human chromosome 20q12-13.1) encodes GLUT10, a transporter with high affinity for glucose. GLUT10 is highly expressed in liver and pancreas but is present at lower levels in most tissues. Defects in SLC2A10 are the cause of arterial tortuosity syndrome (ATS), an autosomal recessive disorder of connective tissue characterised by tortuosity and elongation of major arteries, often resulting in death at a young age (Coucke et al. 2006, Callewaert et al. 2008).
Evidence (PubMed): 16550171, 17935213

Parent pathway: SLC transporter disorders

Steps:

1. Defective SLC2A10 does not transport Glc from extracellular region to cytosol
Failed reaction: it does not take place, and no products form. Normal inputs: Glc
Compartment: extracellular region
Defective catalyst: SLC2A10 mutants [plasma membrane], lacking its normal D-glucose transmembrane transporter activity
Four class III facilitative transporters can transport glucose; SLC2A6, 8, 10 and 12 (encoding GLUT6, 8, 10 and 12 respectively). SLC2A10 (located in the Type 2 diabetes-linked region of human chromosome 20q12-13.1) encodes GLUT10, a transporter with high affinity for glucose. GLUT10 is highly expressed in liver and pancreas but is present at lower levels in most tissues. Defects in SLC2A10 are the cause of arterial tortuosity syndrome (ATS; MIM:208050), an autosomal recessive disorder of connective tissue characterised by tortuosity and elongation of major arteries, often resulting in death at a young age (Coucke et al. 2006). Mutations causing ATS include W170*, V321Cfs*71, G445Efs*40, S81R, G426W and R132W (Coucke et al. 2006, Faiyaz-Ul-Haque et al. 2008, Callewaert et al. 2008).
Where:
  Glc = D-glucopyranose
  SLC2A10 mutants = any of SLC2A10 G426W, SLC2A10 G445Efs*40, SLC2A10 R132W, SLC2A10 S81R, SLC2A10 V321Cfs*71, SLC2A10 W170*
  SLC2A10 G445Efs*40: with Replacement of residues 445 to 483 by EEPSPSATASTGRPTSSSASPSSISLAPSACPGPSCSTD
  SLC2A10 V321Cfs*71: with Replacement of residues 321 to 390 by CPWTQAQAVWLCPMPPGRQASLETLACCRTPLYLPFQGPMRTKGSQSCPLLRKPSPIPDLETPQPLLGWP
Evidence (PubMed): 18565096, 16550171, 17935213

Members (1): SLC2A10